Ortholog: phosphatidylinositol phospholipase C, gamma-2
KEGG ortholog K05859
Symbol: PLCG2
EC: 3.1.4.11

[Reactions catalysed]
* 1-Phosphatidyl-D-myo-inositol + H2O <=> Inositol 1-phosphate + 1,2-Diacyl-sn-glycerol (R03332)
* 1-Phosphatidyl-D-myo-inositol 4,5-bisphosphate + H2O <=> D-myo-Inositol 1,4,5-trisphosphate + 1,2-Diacyl-sn-glycerol (R03435)
* 1-Phosphatidyl-1D-myo-inositol 4-phosphate + H2O <=> 1D-myo-Inositol 1,4-bisphosphate + 1,2-Diacyl-sn-glycerol (R10952)

[Pathways]
* Inositol phosphate metabolism (map00562)
* Metabolic pathways (map01100)
* EGFR tyrosine kinase inhibitor resistance (map01521)
* ErbB signaling pathway (map04012)
* Ras signaling pathway (map04014)
* Calcium signaling pathway (map04020)
* Chemokine signaling pathway (map04062)
* NF-kappa B signaling pathway (map04064)
* HIF-1 signaling pathway (map04066)
* Phosphatidylinositol signaling system (map04070)
* Phospholipase D signaling pathway (map04072)
* Axon guidance (map04360)
* VEGF signaling pathway (map04370)
* Osteoclast differentiation (map04380)
* IgSF CAM signaling (map04517)
* Platelet activation (map04611)
* Neutrophil extracellular trap formation (map04613)
* C-type lectin receptor signaling pathway (map04625)
* Natural killer cell mediated cytotoxicity (map04650)
* B cell receptor signaling pathway (map04662)
* Fc epsilon RI signaling pathway (map04664)
* Fc gamma R-mediated phagocytosis (map04666)
* Leukocyte transendothelial migration (map04670)
* Neurotrophin signaling pathway (map04722)
* Inflammatory mediator regulation of TRP channels (map04750)
* Thyroid hormone signaling pathway (map04919)
* AGE-RAGE signaling pathway in diabetic complications (map04933)
* Growth hormone synthesis, secretion and action (map04935)
* Vibrio cholerae infection (map05110)
* Epithelial cell signaling in Helicobacter pylori infection (map05120)
* Shigellosis (map05131)
* Kaposi sarcoma-associated herpesvirus infection (map05167)
* Epstein-Barr virus infection (map05169)
* Human immunodeficiency virus 1 infection (map05170)
* Coronavirus disease - COVID-19 (map05171)
* Pathways in cancer (map05200)
* Proteoglycans in cancer (map05205)
* MicroRNAs in cancer (map05206)
* Glioma (map05214)
* Non-small cell lung cancer (map05223)
* Hepatocellular carcinoma (map05225)

[Modules]
* Inositol phosphate metabolism, PI=> PIP2 => Ins(1,4,5)P3 => Ins(1,3,4,5)P4 (M00130)

[Diseases]
* Autoinflammation and PLCG2-associated antibody deficiency and immune dysregulation (H01743)
* Familial cold autoinflammatory syndrome (H02159)

[Functional classification]
* KEGG Orthology (KO) > Brite Hierarchies > Protein families: genetic information processing > Membrane trafficking
* Enzymes > 3. Hydrolases > 3.1  Acting on ester bonds > 3.1.4  Phosphoric-diester hydrolases > 3.1.4.11  phosphoinositide phospholipase C
* Membrane trafficking > Exocytosis > Calcium ion-dependent exocytosis > Phospholipases
* Membrane trafficking > Endocytosis > Macropinocytosis > Phospholipase C

[Genes in model organisms]
* Homo sapiens (human): PLCG2
* Mus musculus (house mouse): Plcg2
* Rattus norvegicus (rat): Plcg2
* Danio rerio (zebrafish): plcg2

[Cross-references]
* GO: 0004435

[References]
* Ohta S et al. Complete cDNA encoding a putative phospholipase C from transformed human lymphocytes. FEBS Lett 242:31-5 (1988) PMID:2849563
* Bernal-Quiros M et al. BANK1 and BLK act through phospholipase C gamma 2 in B-cell signaling. PLoS One 8:e59842 (2013) doi:10.1371/journal.pone.0059842
